LIPID_METABOLISM_GENE_FAMILIES_LIPID_TRANSFER_PROTEIN_FAMILY
Arabidopsis thaliana, PlantGSEA

Lipid Metabolism Gene Families ,Lipid transfer protein family

Collection: other

Genes (10):
AT1G05450, AT1G36150, AT2G27130, AT3G22600, AT4G08670, AT5G09370, EDA4, LTPG2, XYP1, XYP2
